LSM1 (Homo sapiens): relations recorded in Comparative Toxicogenomics Database
Gene-to-gene relations here were derived automatically, often by joining two papers through a shared chemical. They need not mean that one gene acts on the other.

LSM1 has its state changed by AQP7 [PMID 11972053, 32406909]; AQP9 [PMID 11972053, 19341753, 32406909]; AS3MT [PMID 28537708, 32406909]; CTSL [PMID 23968587, 32406909]; GSTO1 [PMID 16930657, 32406909]; PNP [PMID 12928150, 19248796, 32406909]; SLCO1B1 [PMID 16479312, 32406909].
LSM1 is affected by 17beta-hydroxy-17-methylestra-4,9,11-trien-3-one [PMID 17010196]; N(alpha)-methyl-L-tryptophan [PMID 31054353]; acrolein [PMID 32699268]; acrylamide [PMID 32763439]; aflatoxin B1 [PMID 27153756]; alpha-pinene [PMID 32699268]; aristolochic acid A [PMID 33212167]; arsenite(3-) [PMID 32406909]; bisphenol A [PMID 29275510]; butan-1-ol [PMID 29432896]; cadmium atom [PMID 35301059]; dicrotophos [PMID 28302478]; hydrogen peroxide [PMID 20044591]; ivermectin [PMID 32959892]; ozone [PMID 32699268]; paraquat [PMID 17064354]; potassium dichromate [PMID 23718831]; rotenone [PMID 33512557]; volatile organic compound [PMID 32699268].
LSM1 is in a complex with G3BP1.